Organism: Pseudomonas aeruginosa PAO1
Location: Outer Membrane Vesicle
General function: biosynthetic process, single-species biofilm formation
Specific function: transferase activity, transferring glycosyl groups, transferase activity, transferring glycosyl groups

Gene Ontology:
Component: membrane
Function: transferase activity, transferring glycosyl groups; transferase activity, transferring glycosyl groups
Process: biosynthetic process; single-species biofilm formation

Protein: probable glycosyl transferase WbpJ (wbpJ, PA3147)